Cofactor and Prosthetic Group Biosynthesis in Plasmodium berghei
Subsystem of iAM_Pb448, a genome-scale metabolic model of Plasmodium berghei. It holds 52 reactions and 38 genes.
The model file names no subsystems; reactions are grouped by the subsystem or pathway that their identifiers have in BiGG, VMH, KEGG or MetaCyc, so a group may be only a fragment of its pathway.

1. 4-amino-4-deoxychorismate synthase, EC 2.6.1.85
   Chorismate + L-Glutamine → 4-amino-4-deoxychorismate + L-Glutamate  (cytosol)
   Genes: PBANKA_082330

2. 4-aminobenzoate synthase, EC 4.1.3.38
   4-amino-4-deoxychorismate → 4-Aminobenzoate + H+ + Pyruvate  (cytosol)
   Genes: PBANKA_132210

3. Dihydropteroate synthase, EC 2.5.1.15
   4-Aminobenzoate + 6-hydroxymethyl-dihydropterin pyrophosphate → Dihydropteroate + Diphosphate  (cytosol)
   Genes: PBANKA_142670

4. Dihydrofolate synthase, EC 6.3.2.12, 6.3.2.17
   ATP + Dihydropteroate + L-Glutamate → ADP + 7,8-Dihydrofolate + H+ + Phosphate  (cytosol)
   Genes: PBANKA_134000

5. Dihydrofolate reductase, EC 1.5.1.3
   7,8-Dihydrofolate + H+ + Nicotinamide adenine dinucleotide phosphate - reduced ⇌ Nicotinamide adenine dinucleotide phosphate + 5,6,7,8-Tetrahydrofolate  (cytosol)
   Genes: PBANKA_071930

6. Pyridoxal 5-phosphate synthase, EC 4.3.3.6
   Glyceraldehyde 3-phosphate + L-Glutamine + D-Ribulose 5-phosphate ⇌ L-Glutamate + 3 H2O + H+ + Phosphate + Pyridoxal 5'-phosphate  (cytosol)
   Genes: PBANKA_093180 and PBANKA_112020

7. Gamma-glutamylcysteine synthetase, EC 6.3.2.2
   ATP + L-Cysteine + L-Glutamate → ADP + Gamma-L-Glutamyl-L-cysteine + H+ + Phosphate  (cytosol)
   Genes: PBANKA_081980

8. Glutathione synthetase, EC 6.3.2.3
   ATP + Gamma-L-Glutamyl-L-cysteine + Glycine → ADP + Reduced glutathione + H+ + Phosphate  (cytosol)
   Genes: PBANKA_111180

9. Glutathione oxidoreductase, EC 1.8.1.7
   Oxidized glutathione + H+ + Nicotinamide adenine dinucleotide phosphate - reduced ⇌ 2 Reduced glutathione + Nicotinamide adenine dinucleotide phosphate  (cytosol)
   Genes: PBANKA_082470 or PBANKA_102340

10. Pyridoxal 5-phosphate phosphatase, EC 3.1.3.74
   H2O + Pyridoxal 5'-phosphate → Phosphate + Pyridoxal  (cytosol)
   Genes: PBANKA_142130 or PBANKA_071550

11. Pyridoxal kinase, EC 2.7.1.35
   ATP + Pyridoxal → ADP + H+ + Pyridoxal 5'-phosphate  (cytosol)
   Genes: PBANKA_123080

12. GTP cyclohydrolase I, EC 3.5.4.16
   GTP + H2O → 2-Amino-4-hydroxy-6-(erythro-1,2,3-trihydroxypropyl)dihydropteridine triphosphate + Formate + H+  (cytosol)
   Genes: PBANKA_143890

13. Guanosine-5'-triphosphate,3'-diphosphate diphosphatase, EC 3.6.1.40, 3.6.1.11
   Guanosine 3'-diphosphate 5'-triphosphate + H2O → H+ + Phosphate + Guanosine 3',5'-bis(diphosphate)  (cytosol)
   Genes: PBANKA_103990

14. NAD kinase, EC 2.7.1.23
   ATP + Nicotinamide adenine dinucleotide → ADP + H+ + Nicotinamide adenine dinucleotide phosphate  (cytosol)
   Genes: PBANKA_081430

15. Nicotinamidase, EC 3.5.1.19
   H2O + Nicotinamide ⇌ Nicotinate + Ammonium  (cytosol)
   Genes: PBANKA_121800

16. Nicotinic acid mononucleotide pyrophosphorylase, EC 6.3.4.21
   ATP + H2O + Nicotinate + 5-Phospho-alpha-D-ribose 1-diphosphate → ADP + Nicotinate D-ribonucleotide + Phosphate + Diphosphate  (cytosol)
   Genes: PBANKA_112770

17. Pantothenate kinase, EC 2.7.1.33
   ATP + (R)-Pantothenate → D-4'-Phosphopantothenate + ADP + H+  (cytosol)
   Genes: PBANKA_102260 or PBANKA_061140

18. Phosphopantothenate-cysteine ligase, EC 6.3.2.5
   D-4'-Phosphopantothenate + CTP + L-Cysteine → N-((R)-4-Phosphopantothenoyl)-L-cysteine + CMP + H+ + Diphosphate  (cytosol)
   Genes: PBANKA_061360

19. Phosphopantothenoylcysteine decarboxylase, EC 4.1.1.36
   N-((R)-4-Phosphopantothenoyl)-L-cysteine + H+ → CO2 + Pantetheine 4'-phosphate  (cytosol)
   Genes: PBANKA_071470

20. Pantetheine-phosphate adenylyltransferase, EC 2.7.7.3
   ATP + H+ + Pantetheine 4'-phosphate → Dephospho-CoA + Diphosphate  (cytosol)
   Genes: PBANKA_080240

21. Porphobilinogen synthase, EC 4.2.1.24
   2 5-Amino-4-oxopentanoate → 2 H2O + H+ + Porphobilinogen  (cytosol)

22. Hydroxymethylbilane synthase, EC 2.5.1.61, 4.3.1.8
   H2O + 4 Porphobilinogen → Hydroxymethylbilane + 4 Ammonium  (cytosol)

23. Uroporphyrinogen-III synthase, EC 4.2.1.75
   Hydroxymethylbilane → H2O + Uroporphyrinogen III  (cytosol)

24. Uroporphyrinogen decarboxylase (uroporphyrinogen III), EC 4.1.1.37
   4 H+ + Uroporphyrinogen III → 4 CO2 + Coproporphyrinogen III  (cytosol)

25. Coproporphyrinogen oxidase (O2 required), EC 1.3.3.3
   Coproporphyrinogen III + 2 H+ + O2 → 2 CO2 + 2 H2O + Protoporphyrinogen IX  (cytosol)
   Genes: PBANKA_090660

26. Protoporphyrinogen oxidase (aerobic), EC 1.3.3.4
   1.5 O2 + Protoporphyrinogen IX → 3 H2O + Protoporphyrin  (cytosol)
   Genes: PBANKA_051220

27. Ferrochelatase, EC 4.99.1.1
   Fe2+ + Protoporphyrin → 2 H+ + Protoheme  (cytosol)

28. Chorismate pyruvate lyase, EC 4.1.3.40
   Chorismate → 4-Hydroxybenzoate + Pyruvate  (cytosol)

29. Hydroxyethylthiazole kinase, EC 2.7.1.50
   4-Methyl-5-(2-hydroxyethyl)-thiazole + ATP → 4-Methyl-5-(2-phosphoethyl)-thiazole + ADP + H+  (cytosol)
   Genes: PBANKA_112620 or PBANKA_090510

30. 6-hydroxymethyl-dihydropterin pyrophosphokinase, EC 2.7.6.3
   6-hydroxymethyl dihydropterin + ATP → 6-hydroxymethyl-dihydropterin pyrophosphate + AMP + H+  (cytosol)
   Genes: PBANKA_142670

31. Isochorismate synthase, EC 5.4.4.2
   Chorismate ⇌ Isochorismate  (cytosol)

32. 2-succinyl-5-enolpyruvyl-6-hydroxy-3-cyclohexene-1-carboxylate synthase, EC 2.2.1.9
   2-Oxoglutarate + H+ + Isochorismate → 2-succinyl-5-enolpyruvyl-6-hydroxy-3-cyclohexene-1-carboxylate + CO2  (cytosol)

33. 2-succinyl-6-hydroxy-2,4-cyclohexadiene 1-carboxylate synthase, EC 4.2.99.20
   2-succinyl-5-enolpyruvyl-6-hydroxy-3-cyclohexene-1-carboxylate → 2-Succinyl-6-hydroxy-2,4-cyclohexadiene-1-carboxylate + Pyruvate  (cytosol)

34. O-succinylbenzoate-CoA synthase, EC 4.2.1.113
   2-Succinyl-6-hydroxy-2,4-cyclohexadiene-1-carboxylate → H2O + O-Succinylbenzoate  (cytosol)

35. O-succinylbenzoate-CoA ligase, EC 6.2.1.26
   ATP + Coenzyme A + O-Succinylbenzoate → AMP + Diphosphate + O-Succinylbenzoyl-CoA  (cytosol)

36. 1,4-dihydroxy-2-napthoyl-CoA synthase
   H+ + O-Succinylbenzoyl-CoA → 1,4-dihydroxy-2-napthoyl-CoA + H2O  (cytosol)

37. 1,4-dihydroxy-2-napthoyl-CoA thioesterase
   1,4-dihydroxy-2-napthoyl-CoA + H2O → Coenzyme A + 1,4-Dihydroxy-2-naphthoate + H+  (cytosol)

38. Isopentenyl-diphosphate D-isomerase, EC 5.3.3.2
   Isopentenyl diphosphate ⇌ Dimethylallyl diphosphate  (cytosol)

39. Dimethylallyltranstransferase, EC 2.5.1.1
   Dimethylallyl diphosphate + Isopentenyl diphosphate → Geranyl diphosphate + Diphosphate  (cytosol)
   Genes: PBANKA_091980

40. Geranyltranstransferase, EC 2.5.1.10
   Geranyl diphosphate + Isopentenyl diphosphate → Farnesyl diphosphate + Diphosphate  (cytosol)
   Genes: PBANKA_091980

41. Riboflavin kinase, EC 2.7.1.26
   ATP + Riboflavin → ADP + FMN + H+  (cytosol)
   Genes: PBANKA_113540

42. FMN adenylyltransferase, EC 2.7.7.2
   ATP + FMN + H+ → Flavin adenine dinucleotide oxidized + Diphosphate  (cytosol)
   Genes: PBANKA_121340

43. Thiazole phosphate synthesis
   ATP + L-Cysteine + 1-deoxy-D-xylulose 5-phosphate + L-Tyrosine → 4-Hydroxy-benzyl alcohol + 4-Methyl-5-(2-phosphoethyl)-thiazole + L-Alanine + AMP + CO2 + H2O + H+ + Diphosphate  (cytosol)
   Genes: (PBANKA_061430 or PBANKA_021130) and (PBANKA_114120 or PBANKA_134790)

44. Pyridoxamine 5'-phosphate oxidase, EC 1.4.3.5
   H2O + O2 + Pyridoxamine 5'-phosphate → Hydrogen peroxide + Ammonium + Pyridoxal 5'-phosphate  (cytosol)
   Genes: PBANKA_132330

45. Thiamine-phosphate kinase, EC 2.7.4.16
   ATP + Thiamin monophosphate ⇌ ADP + Thiamine diphosphate  (cytosol)
   Genes: PBANKA_146420

46. Thiamin pyrophosphatase, EC 3.6.1.-, 3.6.1.15
   H2O + Thiamine diphosphate → H+ + Phosphate + Thiamin monophosphate  (cytosol)
   Genes: PBANKA_142130

47. Acidphosphatase, EC 3.1.3.2
   2 H2O + Thiamine diphosphate → H+ + 2 Phosphate + Thiamin  (cytosol)
   Genes: PBANKA_081900

48. Hypothetical enyme, EC 3.1.3.74
   H2O + Pyridoxamine 5'-phosphate → Phosphate + Pyridoxamine  (cytosol)
   Genes: PBANKA_142130

49. Pyridoxamine kinase, EC 2.7.1.35
   ATP + Pyridoxamine → ADP + H+ + Pyridoxamine 5'-phosphate  (cytosol)
   Genes: PBANKA_123080

50. Pyridoxine 5'-phosphate oxidase, EC 1.4.3.5
   O2 + Pyridoxine 5'-phosphate → Hydrogen peroxide + Pyridoxal 5'-phosphate  (cytosol)
   Genes: PBANKA_132330

51. Pyridoxine 5-phosphate phosphatase, EC 3.1.3.74
   H2O + Pyridoxine 5'-phosphate → Phosphate + Pyridoxine  (cytosol)
   Genes: PBANKA_142130

52. Pyridoxine kinase, EC 2.7.1.35
   ATP + Pyridoxine → ADP + H+ + Pyridoxine 5'-phosphate  (cytosol)
   Genes: PBANKA_123080

Genes: PBANKA_132210, PBANKA_082330, PBANKA_071930, PBANKA_134000, PBANKA_142670, PBANKA_091980, PBANKA_082470, PBANKA_102340, PBANKA_111180, PBANKA_143890, PBANKA_103990, PBANKA_081430, PBANKA_112770, PBANKA_121800, PBANKA_093180, PBANKA_112020, PBANKA_102260, PBANKA_061140, PBANKA_071470, PBANKA_061360, PBANKA_051220, PBANKA_080240, PBANKA_132330, PBANKA_146420, PBANKA_090660, PBANKA_121340, PBANKA_081980, PBANKA_112620, PBANKA_090510, PBANKA_142130, PBANKA_123080, PBANKA_071550, PBANKA_113540, PBANKA_081900, PBANKA_061430, PBANKA_021130, PBANKA_114120, PBANKA_134790